MNXR173752: D-glucose-6-phosphate:F420 1-oxidoreductase

Reaction: 6-phospho-D-glucono-1,5-lactone (MNXM1104491) + Reduced coenzyme F420 (MNXM1370085) + 4 H(+) (MNXM1) = beta-D-glucose 6-phosphate (MNXM1105856) + coenzyme gamma-F420-2 (MNXM1364225)
Mass and charge balanced.
EC numbers: 1.1.98.2 (glucose-6-phosphate dehydrogenase (coenzyme-F420))

The same reaction in each source database:
- ModelSEED rxn16394 (D-glucose-6-phosphate:F420 1-oxidoreductase; R09550): H+ + Coenzyme F420 + beta-D-Glucose 6-phosphate = Reduced coenzyme F420 + 6-phospho-D-glucono-1-5-lactone
